Organism: Homo sapiens

Complexes listed under this subunit:
- ATP11A-CDC50A P4-ATPase complex: ATP11A, CDC50A [ComplexPortal; PMID 30509129, 26567335, 14755292, 27458383, 25315773, 20961850]
- ATP8B4-CDC50A P4-ATPase complex: ATP8B4, CDC50A [ComplexPortal; PMID 30509129, 26567335, 14755292, 27458383, 25315773, 20961850]
- ATP8B3-CDC50A P4-ATPase complex: ATP8B3, CDC50A [ComplexPortal; PMID 30509129, 26567335, 14755292, 27458383, 25315773, 20961850]
- ATP8B2-CDC50A P4-ATPase complex: ATP8B2, CDC50A [ComplexPortal; PMID 30509129, 26567335, 14755292, 27458383, 25315773, 20961850]
- ATP8A2-CDC50A P4-ATPase complex: ATP8A2, CDC50A [ComplexPortal; PMID 20947505, 21454556, 26567335, 14755292, 27458383, 25315773, 20961850]
- ATP10A-CDC50A P4-ATPase complex: ATP10A, CDC50A [ComplexPortal; PMID 30509129, 26567335, 14755292, 25947375, 27458383, 20961850, 30530492]
- ATP10B-CDC50A P4-ATPase complex: ATP10B, CDC50A [ComplexPortal; PMID 30509129, 26567335, 32172343, 14755292, 25947375, 27458383, 20961850]
- ATP10D-CDC50A P4-ATPase complex: CDC50A, ATP10D [ComplexPortal; PMID 30509129, 26567335, 14755292, 25947375, 27458383, 20961850, 30530492]
- ATP11B-CDC50A P4-ATPase complex: CDC50A, ATP11B [ComplexPortal; PMID 30509129, 26567335, 14755292, 25947375, 27458383, 31571211, 25315773, 20961850]
- ATP8B1-CDC50A P4-ATPase complex: ATP8B1, CDC50A [ComplexPortal, PDB; PMID 30509129, 26567335, 14755292, 27458383, 25315773, 20961850; PDB:8ox7, PDB:8ox6, PDB:7vgi, PDB:8oxc, PDB:7vgj, PDB:8ox8, PDB:8ox5, PDB:8oxb]
- ATP8A1-CDC50A P4-ATPase complex: CDC50A, ATP8A1 [ComplexPortal, PDB; PMID 30509129, 26567335, 31416931, 14755292, 27458383, 25315773, 20961850; PDB:6K7I, PDB:6k7l, PDB:6K7G, PDB:6K7M, PDB:6k7g, PDB:6K7N, PDB:6K7L, PDB:6K7J]
- ATP11C-CDC50A P4-ATPase complex: ATP11C x4, CDC50A x4 [ComplexPortal, PDB; PMID 30509129, 21914794, 26567335, 14755292, 27458383, 25315773, 20961850; PDB:7vsh, PDB:7bss, PDB:7bsv, PDB:7bsu, PDB:7bsp, PDB:7bsw, PDB:7bsq, PDB:6lkn]

Subunit: TMEM30A